[NiFe]-hydrogenase Ni-SIa state (cpd48845) in ModelSEED biochemistry

formula C3H6FeN2NiOR4S4, charge 5; SMILES *[SH]~[Ni+2]1(~[SH]*)[S](*)~[Fe+2](~[CH]#N)(~[CH]#N)(~[CH]#[O+])~[SH]1*

MetaCyc Ni-SIa

Formed in:
- Acceptor + [NiFe]-hydrogenase Ni-C state <=> RH + [NiFe]-hydrogenase Ni-SIa state (rxn57596)
Consumed in:
- H2 + [NiFe]-hydrogenase Ni-SIa state <=> 2 H+ + [NiFe]-hydrogenase Ni-R state (rxn58152)